AgaR regulon
Shewanella sp ANA-3, RegPrecise 3

Biological process: N-acetylgalactosamine utilization
Effector: N-acetylgalactosamine-6-phosphate; Galactosamine-6-phosphate
Regulator family: DeoR
Regulator locus tag: Shewana3_2702
Regulog: AgaR - Shewanellaceae
Regulator type: Transcription factor
Regulation mode: repressor
Size: 8 genes in 2 operons
Method: comparative genomics reconstruction; positions are relative to the first gene's start codon

Regulated operons:
- omp_aga. Site: GAAACTTTTTGAAAG at -157 (score 6.1). Genes: omp_aga (Shewana3_2703): TonB-dependent receptor possibly related to N-acetylgalactosamine uptake through the outer membrane.
- agaR-agaO-agaZ-agaS-agaK-agaA-II-agaP. Site: GAAAGTGTTTGAAGG at -71 (score 5.7). Genes: agaR (Shewana3_2702): Transcriptional repressor of N-acetylgalactosamine utilization, DeoR family; agaO (Shewana3_2701): Secreted alpha-N-acetylgalactosaminidase (EC 3.2.1.49), GH109 family; agaZ (Shewana3_2700): Tagatose-6-phosphate kinase (EC 2.7.1.144); agaS (Shewana3_2699): Galactosamine-6-phosphate isomerase (EC 5.3.1.-); agaK (Shewana3_2698): N-acetylgalactosamine kinase, ROK-type (EC 2.7.1.157); agaA-II (Shewana3_2697): N-acetylgalactosamine-6-phosphate deacetylase, alternative (EC 3.5.1.25); agaP (Shewana3_2696): Predicted N-acetylgalactosamine permease, GGP family.
